Membrane Lipid Metabolism in Escherichia coli str. K-12 substr. DH10B
Subsystem of iECDH10B_1368, a genome-scale metabolic model of Escherichia coli str. K-12 substr. DH10B. It holds 52 reactions and 15 genes.

1. Acyl-CoA dehydrogenase (butanoyl-CoA), EC 1.3.99.3, 1.3.8.1, 1.3.99.-, 1.3.3.6, 1.3.8.7
   Butanoyl-CoA + FAD <=> Crotonoyl-CoA + FADH2  (cytosol)
   Genes: fadE

2. 3-hydroxyacyl-CoA dehydratase (3-hydroxybutanoyl-CoA), EC 4.2.1.150, 4.2.1.17, 4.2.1.55
   (S)-3-Hydroxybutanoyl-CoA <=> Crotonoyl-CoA + H2O  (cytosol)
   Genes: fadB or fadJ

3. Acyl-CoA dehydrogenase (hexanoyl-CoA), EC 1.3.99.3
   FAD + Hexanoyl-CoA (n-C6:0CoA) <=> FADH2 + Trans-Hex-2-enoyl-CoA  (cytosol)
   Genes: fadE

4. 3-hydroxyacyl-CoA dehydratase (3-hydroxyhexanoyl-CoA), EC 4.2.1.17, 4.2.1.74
   (S)-3-Hydroxyhexanoyl-CoA <=> H2O + Trans-Hex-2-enoyl-CoA  (cytosol)
   Genes: fadB or fadJ

5. Acyl-CoA dehydrogenase (octanoyl-CoA), EC 1.3.99.3, 1.3.99.-, 1.3.3.6, 1.3.8.8, 1.3.8.7
   FAD + Octanoyl-CoA (n-C8:0CoA) <=> FADH2 + Trans-Oct-2-enoyl-CoA  (cytosol)
   Genes: fadE

6. 3-hydroxyacyl-CoA dehydratase (3-hydroxyoctanoyl-CoA), EC 4.2.1.17, 4.2.1.74
   (S)-3-Hydroxyoctanoyl-CoA <=> H2O + Trans-Oct-2-enoyl-CoA  (cytosol)
   Genes: fadB or fadJ

7. Acyl-CoA dehydrogenase (decanoyl-CoA), EC 1.3.99.3
   Decanoyl-CoA (n-C10:0CoA) + FAD <=> Trans-Dec-2-enoyl-CoA + FADH2  (cytosol)
   Genes: fadE

8. 3-hydroxyacyl-CoA dehydratase (3-hydroxydecanoyl-CoA), EC 4.2.1.17, 4.2.1.74
   (S)-3-Hydroxydecanoyl-CoA <=> Trans-Dec-2-enoyl-CoA + H2O  (cytosol)
   Genes: fadB or fadJ

9. Acyl-CoA dehydrogenase (dodecanoyl-CoA), EC 1.3.99.3, 1.3.99.-, 1.3.3.6, 1.3.8.8, 1.3.8.7
   Dodecanoyl-CoA (n-C12:0CoA) + FAD <=> Trans-Dodec-2-enoyl-CoA + FADH2  (cytosol)
   Genes: fadE

10. 3-hydroxyacyl-CoA dehydratase (3-hydroxydodecanoyl-CoA), EC 4.2.1.17, 4.2.1.74
   (S)-3-Hydroxydodecanoyl-CoA <=> Trans-Dodec-2-enoyl-CoA + H2O  (cytosol)
   Genes: fadB or fadJ

11. Acyl-CoA dehydrogenase (tetradecanoyl-CoA), EC 1.3.99.3, 1.3.8.9, 1.3.99.-, 1.3.3.6, 1.3.8.8, 1.3.8.7
   FAD + Tetradecanoyl-CoA (n-C14:0CoA) <=> FADH2 + Trans-Tetradec-2-enoyl-CoA  (cytosol)
   Genes: fadE

12. 3-cis-2-trans-enoyl-CoA isomerase, EC 5.3.3.8
   Tetradecenoyl-CoA (n-C14:1CoA) <=> Trans-Tetradec-2-enoyl-CoA  (cytosol)
   Genes: fadB

13. 3-hydroxyacyl-CoA dehydratase (3-hydroxytetradecanoyl-CoA), EC 4.2.1.17, 4.2.1.74
   (S)-3-Hydroxytetradecanoyl-CoA <=> H2O + Trans-Tetradec-2-enoyl-CoA  (cytosol)
   Genes: fadB or fadJ

14. Acyl-CoA dehydrogenase (octadecanoyl-CoA)
   FAD + Stearoyl-CoA (n-C18:0CoA) <=> FADH2 + Trans-Octadec-2-enoyl-CoA  (cytosol)
   Genes: fadE

15. 3-cis-2-trans-enoyl-CoA isomerase, EC 5.3.3.8
   Octadecenoyl-CoA (n-C18:1CoA) <=> Trans-Octadec-2-enoyl-CoA  (cytosol)
   Genes: fadB

16. 3-hydroxyacyl-CoA dehydratase (3-hydroxyoctadecanoyl-CoA), EC 4.2.1.134, 4.2.1.17
   (S)-3-Hydroxyoctadecanoyl-CoA <=> H2O + Trans-Octadec-2-enoyl-CoA  (cytosol)
   Genes: fadB or fadJ

17. 3-cis-2-trans-enoyl-CoA isomerase, EC 5.3.3.8
   Hexadecenoyl-CoA (n-C16:1CoA) <=> Trans-Hexadec-2-enoyl-CoA  (cytosol)
   Genes: fadB

18. Acyl-CoA dehydrogenase (hexadecanoyl-CoA), EC 1.3.99.3, 1.3.8.9, 1.3.99.-, 1.3.3.6, 1.3.8.8, 1.3.8.7
   FAD + Palmitoyl-CoA (n-C16:0CoA) <=> FADH2 + Trans-Hexadec-2-enoyl-CoA  (cytosol)
   Genes: fadE

19. 3-hydroxyacyl-CoA dehydratase (3-hydroxyhexadecanoyl-CoA), EC 4.2.1.17, 4.2.1.74
   (S)-3-Hydroxyhexadecanoyl-CoA <=> H2O + Trans-Hexadec-2-enoyl-CoA  (cytosol)
   Genes: fadB or fadJ

20. 3-cis-2-trans-enoyl-CoA isomerase, EC 5.3.3.8
   Octadecenoyl-CoA (n-C18:1CoA) => Trans-Octadec-2-enoyl-CoA  (cytosol)
   Genes: fadB

21. 3-cis-2-trans-enoyl-CoA isomerase, EC 5.3.3.8
   Hexadecenoyl-CoA (n-C16:1CoA) => Trans-Hexadec-2-enoyl-CoA  (cytosol)
   Genes: fadB

22. 3-cis-2-trans-enoyl-CoA isomerase, EC 5.3.3.8
   Tetradecenoyl-CoA (n-C14:1CoA) => Trans-Tetradec-2-enoyl-CoA  (cytosol)
   Genes: fadB

23. Acetyl-CoA C-acetyltransferase, EC 2.3.1.9
   2 Acetyl-CoA <=> Acetoacetyl-CoA + CoA  (cytosol)
   Genes: atoB or yfcY or fadA

24. 3-hydroxyacyl-CoA dehydrogenase (acetoacetyl-CoA), EC 1.1.1.35
   Acetoacetyl-CoA + H+ + NADH <=> (S)-3-Hydroxybutanoyl-CoA + NAD+  (cytosol)
   Genes: fadB or fadJ

25. 3-hydroxyacyl-CoA dehydrogenase (acetoacetyl-CoA), EC 1.1.1.35
   (S)-3-Hydroxybutanoyl-CoA + NAD+ => Acetoacetyl-CoA + H+ + NADH  (cytosol)
   Genes: fadB or fadJ

26. Acetyl-CoA C-acyltransferase (butanoyl-CoA) (r), EC 2.3.1.9, 2.3.1.16
   Acetyl-CoA + Butanoyl-CoA <=> 3-Oxohexanoyl-CoA + CoA  (cytosol)
   Genes: yfcY or fadA

27. 3-hydroxyacyl-CoA dehydrogenase (3-oxohexanoyl-CoA), EC 1.1.1.35, 1.1.1.211
   3-Oxohexanoyl-CoA + H+ + NADH <=> (S)-3-Hydroxyhexanoyl-CoA + NAD+  (cytosol)
   Genes: fadB or fadJ

28. 3-hydroxyacyl-CoA dehydrogenase (3-oxohexanoyl-CoA), EC 1.1.1.35, 1.1.1.211
   (S)-3-Hydroxyhexanoyl-CoA + NAD+ => 3-Oxohexanoyl-CoA + H+ + NADH  (cytosol)
   Genes: fadB or fadJ

29. Acetyl-CoA C-acyltransferase (hexanoyl-CoA) (r), EC 2.3.1.9
   Acetyl-CoA + Hexanoyl-CoA (n-C6:0CoA) <=> 3-Oxooctanoyl-CoA + CoA  (cytosol)
   Genes: yfcY or fadA

30. 3-hydroxyacyl-CoA dehydrogenase (3-oxooctanoyl-CoA), EC 1.1.1.35, 1.1.1.211
   3-Oxooctanoyl-CoA + H+ + NADH <=> (S)-3-Hydroxyoctanoyl-CoA + NAD+  (cytosol)
   Genes: fadB or fadJ

31. 3-hydroxyacyl-CoA dehydrogenase (3-oxooctanoyl-CoA), EC 1.1.1.35, 1.1.1.211
   (S)-3-Hydroxyoctanoyl-CoA + NAD+ => 3-Oxooctanoyl-CoA + H+ + NADH  (cytosol)
   Genes: fadJ or fadB

32. Acetyl-CoA C-acyltransferase (octanoyl-CoA) (r), EC 2.3.1.9, 2.3.1.16
   Acetyl-CoA + Octanoyl-CoA (n-C8:0CoA) <=> 3-Oxodecanoyl-CoA + CoA  (cytosol)
   Genes: yfcY or fadA

33. 3-hydroxyacyl-CoA dehydrogenase (3-oxodecanoyl-CoA), EC 1.1.1.35, 1.1.1.211
   3-Oxodecanoyl-CoA + H+ + NADH <=> (S)-3-Hydroxydecanoyl-CoA + NAD+  (cytosol)
   Genes: fadB or fadJ

34. 3-hydroxyacyl-CoA dehydrogenase (3-oxodecanoyl-CoA), EC 1.1.1.35, 1.1.1.211
   (S)-3-Hydroxydecanoyl-CoA + NAD+ => 3-Oxodecanoyl-CoA + H+ + NADH  (cytosol)
   Genes: fadB or fadJ

35. Acetyl-CoA C-acyltransferase (decanoyl-CoA) (r), EC 2.3.1.9
   Acetyl-CoA + Decanoyl-CoA (n-C10:0CoA) <=> 3-Oxododecanoyl-CoA + CoA  (cytosol)
   Genes: yfcY or fadA

36. 3-hydroxyacyl-CoA dehydrogenase (3-oxododecanoyl-CoA), EC 1.1.1.35, 1.1.1.211
   3-Oxododecanoyl-CoA + H+ + NADH <=> (S)-3-Hydroxydodecanoyl-CoA + NAD+  (cytosol)
   Genes: fadB or fadJ

37. 3-hydroxyacyl-CoA dehydrogenase (3-oxododecanoyl-CoA), EC 1.1.1.35, 1.1.1.211
   (S)-3-Hydroxydodecanoyl-CoA + NAD+ => 3-Oxododecanoyl-CoA + H+ + NADH  (cytosol)
   Genes: fadB or fadJ

38. Acetyl-CoA C-acyltransferase (dodecanoyl-CoA) (r), EC 2.3.1.9, 2.3.1.16
   Acetyl-CoA + Dodecanoyl-CoA (n-C12:0CoA) <=> 3-Oxotetradecanoyl-CoA + CoA  (cytosol)
   Genes: yfcY or fadA

39. 3-hydroxyacyl-CoA dehydrogenase (3-oxotetradecanoyl-CoA), EC 1.1.1.35, 1.1.1.211
   3-Oxotetradecanoyl-CoA + H+ + NADH <=> (S)-3-Hydroxytetradecanoyl-CoA + NAD+  (cytosol)
   Genes: fadB or fadJ

40. 3-hydroxyacyl-CoA dehydrogenase (3-oxotetradecanoyl-CoA), EC 1.1.1.35, 1.1.1.211
   (S)-3-Hydroxytetradecanoyl-CoA + NAD+ => 3-Oxotetradecanoyl-CoA + H+ + NADH  (cytosol)
   Genes: fadB or fadJ

41. Acetyl-CoA C-acyltransferase (tetradecanoyl-CoA) (r), EC 2.3.1.9, 2.3.1.16, 2.3.1.155
   Acetyl-CoA + Tetradecanoyl-CoA (n-C14:0CoA) <=> 3-Oxohexadecanoyl-CoA + CoA  (cytosol)
   Genes: yfcY or fadA

42. 3-hydroxyacyl-CoA dehydrogenase (3-oxohexadecanoyl-CoA), EC 1.1.1.35, 1.1.1.211
   3-Oxohexadecanoyl-CoA + H+ + NADH <=> (S)-3-Hydroxyhexadecanoyl-CoA + NAD+  (cytosol)
   Genes: fadB or fadJ

43. 3-hydroxyacyl-CoA dehydrogenase (3-oxohexadecanoyl-CoA), EC 1.1.1.35, 1.1.1.211
   (S)-3-Hydroxyhexadecanoyl-CoA + NAD+ => 3-Oxohexadecanoyl-CoA + H+ + NADH  (cytosol)
   Genes: fadB or fadJ

44. Acetyl-CoA acyltransferase (hexadecanoyl-CoA), (r)
   3-Oxooctadecanoyl-CoA + CoA <=> Acetyl-CoA + Palmitoyl-CoA (n-C16:0CoA)  (cytosol)
   Genes: yfcY or fadA

45. Acetyl-CoA carboxylase, EC 6.4.1.2
   Acetyl-CoA + ATP + Bicarbonate => ADP + H+ + Malonyl CoA + Phosphate  (cytosol)
   Genes: accA and accD and accB and accC

46. Malonyl-CoA-ACP transacylase, EC 2.3.1.85, 2.3.1.86, 2.3.1.0, 2.3.1.39, 2.3.1.-
   Acyl carrier protein + Malonyl CoA <=> CoA + Malonyl-[acyl-carrier protein]  (cytosol)
   Genes: acpP and fabD

47. Beta-ketoacyl-ACP synthase, EC 2.3.1.180, 2.3.1.85, 2.3.1.86, 2.3.1.179, 2.3.1.-, 2.3.1.41
   Acetyl-ACP + H+ + Malonyl-[acyl-carrier protein] => Acyl carrier protein + Acetoacetyl-ACP + CO2  (cytosol)
   Genes: fabB or fabF

48. Acetyl-CoA ACP transacylase, EC 2.3.1.180, 2.3.1.85, 2.3.1.86, 2.3.1.179, 2.3.1.-, 2.3.1.38, 2.3.1.41
   Acyl carrier protein + Acetyl-CoA <=> Acetyl-ACP + CoA  (cytosol)
   Genes: acpP and fabH

49. Beta-ketoacyl-ACP synthase (2), EC 2.3.1.180
   Acetyl-CoA + H+ + Malonyl-[acyl-carrier protein] => Acetoacetyl-ACP + CO2 + CoA  (cytosol)
   Genes: fabH

50. Malonyl-ACP decarboxylase, EC 4.1.1.87
   H+ + Malonyl-[acyl-carrier protein] => Acetyl-ACP + CO2  (cytosol)
   Genes: fabB

51. 3-hydroxyacyl-CoA dehydrogenase (3-oxooctadecanoyl-CoA), peroxisomal, EC 1.1.1.35
   3-Oxooctadecanoyl-CoA + H+ + NADH <=> (S)-3-Hydroxyoctadecanoyl-CoA + NAD+  (cytosol)
   Genes: fadB or fadJ

52. 3-hydroxyacyl-CoA dehydrogenase (3-oxooctadecanoyl-CoA), EC 1.1.1.35
   (S)-3-Hydroxyoctadecanoyl-CoA + NAD+ => 3-Oxooctadecanoyl-CoA + H+ + NADH  (cytosol)
   Genes: fadB or fadJ

Genes: atoB, yfcY, fadA, accA, accD, accB, accC, fadE, acpP, fabH, fadB, fadJ, fabB, fabF, fabD